Reaction catalysed:
- mycothiol + arsenate = arseno-mycothiol + H2O
Rhea reactions: mycothiol + arsenate = arseno-mycothiol + H2O (RHEA:27349)

Swiss-Prot proteins (4 in 2 organisms):
- Corynebacterium glutamicum (strain ATCC 13032 / DSM 20300 / JCM 1318 / BCRC 11384 / CCUG 27702 / LMG 3730 / NBRC 12168 / NCIMB 10025 / NRRL B-2784 / 534): arsC1 (P0DKS5), arsC2 (P0DKS7)
- Corynebacterium glutamicum (strain ATCC 13032 / K051): arsC1 (P0DKS6), arsC2 (P0DKS8)

This is EC 2.8.4.2, arsenate-mycothiol transferase.
Class: Transferases (EC 2.-.-.-) > Transferring sulfur-containing groups (EC 2.8.-.-) > Transferring alkylthio groups (EC 2.8.4.-)
Comments:
- Reduction of arsenate is part of a defense mechanism of the cell against toxic arsenate.
- The product arseno-mycothiol is reduced by EC 1.20.4.3 (mycoredoxin) to arsenite and mycothiol-mycoredoxin disulfide.
- Finally, a second mycothiol recycles mycoredoxin and forms mycothione.
